A compound

Properties:
- Formula: C24H38N7O18P3S
- Exact mass: 837.1207
- Mol weight: 837.58

Reactions:
- Malonyl-CoA + NADPH + H+ <=> this compound + NADP+ + H2O (R00744)
- 3-Hydroxypropionyl-CoA + NADP+ <=> this compound + NADPH + H+ (R04919, EC 1.1.1.-)
- 3-Hydroxy-3-(methylthio)propanoyl-CoA <=> this compound + Methanethiol (R10946, EC 4.2.1.155)
- this compound + H2O <=> 3-Oxopropanoate + CoA (R10947, EC 4.2.1.155)

Pathways:
- Propanoate metabolism (map00640)
- Metabolic pathways (map01100)

Classification:
- Lipids > FA  Fatty acyls > FA07 Fatty esters > FA0705 Fatty acyl CoAs

This compound is 3-Oxopropionyl-CoA.
KEGG compound C05989
Also called: 3-Oxopropanoyl-CoA; Malonyl semialdehyde-CoA

Cross-references:
- PubChem: 8265
- ChEBI: 28673
- LIPIDMAPS: LMFA07050347
- J-GLOBAL: J2.760.831K
